CEP170P1: innate immunity interactions
Curated in InnateDB. Organism: Homo sapiens.

- ARHGDIG interacts with CEP170P1 (physical association). two hybrid, PMID 25416956